RPS6KA5 (Homo sapiens): relations recorded in HumanCyc
Pathway Commons derived these pairs by rule from the database's reactions. Any PMIDs belong to those reactions, and may not test the pair.

RPS6KA5 catalyses a step that follows the step catalysed by OGA [PMID 11788610].